Regulated entity: KIF13B
Type: protein
Organism: Homo sapiens
Identifier: Q9NQT8
Protein name: Kinesin-like protein KIF13B

Curated causal relations that act on it:
1. CDK5 (Cyclin-dependent kinase 5) down-regulates the activity of KIF13B by phosphorylation at Thr506 (SEGQVMLtPQKNTRT).
  Evidence (PMID 27512725; Cricetulus griseus, CHO cell): Overexpression of Cdk5 or its activator p35 promoted and inhibition of Cdk5 activity prevented the KIF13B-TRPV1 association, indicating that Cdk5 promotes TRPV1 anterograde transport by mediating the motor-cargo association. Cdk5 phosphorylates KIF13B at Thr-506, a residue located in the FHA domain. T506A mutation reduced the motor-cargo interaction and the cell-permeable TAT-T506 peptide, targeting to the Thr-506, decreased TRPV1 surface localization, demonstrating the essential role of Thr-506 phosphorylation in TRPV1 transport.
2. MARK2 (Serine/threonine-protein kinase MARK2) down-regulates the activity of KIF13B by phosphorylation at Ser1410 (SNKGRWEsQQDVSQT), Ser1381 (KLSRRSIsSPNVNRL).
  Evidence (PMID 20194617; Chlorocebus aethiops, COS-7 cell): We report here the identification of GAKIN/KIF13B as a novel in vivo substrate for Par1b and present evidence that GAKIN/KIF13B plays a critical role in axon formation in neurons, which is negatively regulated by Par1b-mediated phosphorylation. Par1b phosphorylates GAKIN/KIF13B at both Ser1381 and Ser1410.